Ankrd1: innate immunity interactions
Curated in InnateDB. Organism: Mus musculus.

- Ankrd1 interacts with Ankrd2 (physical association; Ankrd2 dna). anti bait coimmunoprecipitation, skeletal muscle myoblast, myoblast, PMID 26102030
- Nfkb1 interacts with Ankrd1 (physical association). anti bait coimmunoprecipitation, skeletal muscle myoblast, myoblast, PMID 26102030